Relations of Homo sapiens PRSS57 in Comparative Toxicogenomics Database, through Pathway Commons

PRSS57 is affected by Aflatoxin B2 alpha [PMID 30157460]; aldehyde [PMID 25014914]; all-trans-retinoic acid [PMID 33167477]; benzo[a]pyrene [PMID 27901495, 30157460]; butanal [PMID 26079696]; cadmium atom [PMID 35301059]; cisplatin [PMID 27392435]; pentanal [PMID 26079696]; propanal [PMID 26079696].